Reaction: Naringenin + NADPH = NADP(+) + apiforol
Not balanced or not checked.
Compounds:
- Naringenin (MNXM499491; seedM:cpd29843)
- NADPH (MNXM738702; chebi:57783), C21H26N7O17P3, charge -4, SMILES NC(=O)C1=CN([C@@H]2O[C@H](COP(=O)([O-])OP(=O)([O-])OC[C@H]3O[C@@H](N4C=NC5=C4N=CN=C5N)[C@H](OP(=O)([O-])[O-])[C@@H]3O)[C@@H](O)[C@H]2O)C=CC1
- NADP(+) (MNXM5; chebi:58349), C21H25N7O17P3, charge -3, SMILES NC(=O)C1=CC=C[N+]([C@@H]2O[C@H](COP(=O)([O-])OP(=O)([O-])OC[C@H]3O[C@@H](N4C=NC5=C4N=CN=C5N)[C@H](OP(=O)([O-])[O-])[C@@H]3O)[C@@H](O)[C@H]2O)=C1
- apiforol (MNXM739560; chebi:74812), C15H14O5, charge 0, SMILES OC1=CC=C([C@@H]2CC(O)C3=C(C=C(O)C=C3O)O2)C=C1

The same reaction in each source database:
- ModelSEED: NADPH + H+ + Naringenin = NADP + Apiforol

Names: dihydroflavonol 4-reductase (dihydrokaempferol 4-reductase) (DFR); R_R06610_c; dihydroflavanol 4-reductase
EC numbers: 1.1.1.219 (dihydroflavanol 4-reductase)
Source identifiers: ModelSEED rxn31377
MetaNetX MNXR179768
